Drug group: Lenrispodun
KEGG drug group DG03118

Members:
* D11883  Lenrispodun (USAN)
* D11884  Lenrispodun phosphate (USAN)
